# DosR - Actinomycetales

Organism: Actinomycetales
Source: RegPrecise 3
Regulator type: Transcription factor
Regulation mode: activator
Genomes: Mycobacterium tuberculosis H37Rv (43 genes); Rhodococcus sp. RHA1 (35 genes); Mycobacterium sp. MCS (49 genes); Mycobacterium marinum M (66 genes); Mycobacterium bovis AF2122/97 (44 genes); Mycobacterium avium 104 (12 genes); Mycobacterium smegmatis str. MC2 155 (33 genes); Nocardia farcinica IFM 10152 (10 genes); Mycobacterium vanbaalenii PYR-1 (54 genes); Mycobacterium ulcerans Agy99 (23 genes); Saccharopolyspora erythraea NRRL 2338 (38 genes); Mycobacterium abscessus ATCC 19977 (8 genes)
Most common sites: TGAGGACCTAAGCCCGTT, CTGGACCGTAGGTCCCTG, GGATGACTTACGGCCCTG, GGAGGACCTTTGGCCCTG, ATGGGACTTTCGGCCCTG, GGATGACTTTGGTCCCTA

Regulated gene orthologs, most conserved first:
- usp (universal stress protein): 12 of 12 genomes (Rv2028c, RHA1_ro00028, Mmcs_3621, MMAR_2995, Mb2053c, MAV_4111, MSMEG_5245, nfa28970, Mvan_1415, MUL_2236, SACE_2417, MAB_3904)
- dosR (two component transcriptional regulator, DosR): 11 of 12 genomes (Rv3133c, RHA1_ro00048, Mmcs_4126, MMAR_1516, Mb3157c, MAV_4109, MSMEG_5244, nfa28950, Mvan_1427, MUL_2423, MAB_3891c)
- dosS (two-component sensor histidine kinase, DosS): 10 of 12 genomes (Rv3132c, RHA1_ro00049, Mmcs_1077, MMAR_1517, Mb3156c, MAV_4108, nfa28940, Mvan_1421, MUL_2422, MAB_3890c)
- acg (nitroreductase): 10 of 12 genomes (Rv2032, RHA1_ro00027, Mmcs_4128, MMAR_1522, Mb2058, MSMEG_5246, nfa27670, Mvan_1383, MUL_2417, MAB_3903)
- Rv2004c (hypothetical protein): 9 of 12 genomes (Rv2004c, RHA1_ro00055, Mmcs_1074, MMAR_3476, Mb2027c, MSMEG_3942, Mvan_1384, SACE_2453, MAB_3902c)
- DGAT (wax-dgat acyltransferase): 8 of 12 genomes (Rv3130c, RHA1_ro00024, Mmcs_3409, MMAR_2649, Mb3154c, MSMEG_3933, Mvan_4722, MUL_3125)
- otsB1 (trehalose-6-phosphate phosphatase): 8 of 12 genomes (Rv2006, Mmcs_3407, MMAR_2257, Mb2029, MSMEG_3954, nfa27660, Mvan_4107, SACE_2445)
- Rv3131 (nitroreductase): 8 of 12 genomes (Rv3131, RHA1_ro02257, Mmcs_1078, MMAR_3502, Mb3155, MAV_2502, MUL_2421, SACE_2452)
- pfkB (probable phosphofructokinase): 7 of 12 genomes (Rv2029c, RHA1_ro00056, Mmcs_3412, MMAR_3482, Mb2054c, MSMEG_3947, Mvan_4105)
- Rv1996 (universal stress protein): 7 of 12 genomes (Rv1996, RHA1_ro00061, Mmcs_1102, MMAR_5410, Mb2019, MSMEG_3945, MUL_5033)
- Rv3134c (universal stress protein): 6 of 12 genomes (Rv3134c, MMAR_1515, Mb3158c, MAV_4010, Mvan_1382, MUL_2424)
- Rv2625c (conserved transmembrane alanine and leucine rich protein): 6 of 12 genomes (Rv2625c, MMAR_2075, Mb2658c, Mvan_1412, MUL_3269, SACE_2437)
- hspX (heat shock protein HspX_1): 5 of 12 genomes (Rv2031c, MMAR_3484, Mb2057c, MSMEG_3932, Mvan_1374)
- dosT (two-component system sensor kinase, DosT): 5 of 12 genomes (Rv2027c, Mmcs_4125, Mb2052c, MSMEG_5241, Mvan_1395)
- fdxA (4Fe-4S ferredoxin, iron-sulfur binding protein): 5 of 12 genomes (Rv2007c, Mmcs_2719, MMAR_2994, Mb2030c, Mvan_0299)
- MMAR_3503 (metal cation transporter p-type ATPase): 5 of 12 genomes (RHA1_ro00052, Mmcs_1079, MMAR_3503, Mvan_1385, SACE_2414)
- adhA (alcohol dehydrogenase): 5 of 12 genomes (Mmcs_1096, MMAR_2739, MSMEG_3615, nfa28910, MUL_3015)
- Rv2623 usp (universal stress protein): 4 of 12 genomes (Rv2623, MMAR_2077, Mb2656, MUL_3267)
- ctpF (cation-transporting ATPase): 4 of 12 genomes (Rv1997, Mmcs_1101, Mb2020, SACE_2467)
- Rv2005c (universal stress protein): 4 of 12 genomes (Rv2005c, MMAR_2993, Mb2028c, MUL_2234)
- Rv1734c (pyruvate dehydrogenase (E2 component)): 4 of 12 genomes (Rv1734c, Mb1763c, Mvan_1410, SACE_2405)
- Mb2055c (Erythromycin esterase): 4 of 12 genomes (Rv2030c, Mmcs_1081, MMAR_3483, Mb2056c)
- Erg3_1 (membrane-bound C-5 sterol desaturase Erg3_1): 4 of 12 genomes (Rv1814, MMAR_2691, Mb1844, MUL_3066)
- MAV_4110 (hypothetical protein): 4 of 12 genomes (Mmcs_1083, MMAR_3493, MAV_4110, MSMEG_5243)
- MAV_3502 (hypothetical protein): 4 of 12 genomes (Mmcs_1089, MMAR_3486, MSMEG_3949, Mvan_1406)
- desA (fatty acid desaturase): 4 of 12 genomes (MMAR_3704, MAV_1793, MUL_3646, MAB_3354)
- Rv1733c (probable conserved transmembrane protein): 3 of 12 genomes (Rv1733c, MMAR_3501, Mb1762c)
- Mmcs_1080 (hypothetical protein): 3 of 12 genomes (RHA1_ro08739, Mmcs_1080, Mvan_1373)
- nitroreductase (nitroreductase): 3 of 12 genomes (RHA1_ro00031, MMAR_3475, Mvan_2550)
- MAV_2505 (nitroreductase): 3 of 12 genomes (Mmcs_3410, MMAR_3487, MAV_2505)
- Mmcs_1103 (MgtE integral membrane region): 3 of 12 genomes (Mmcs_1103, Mvan_1426, SACE_2450)
- acs_1 (acetyl-coenzyme A synthetase Acs_1): 3 of 12 genomes (MMAR_3488, Mvan_1407, SACE_2408)
- MMAR_3492 (hypothetical protein): 3 of 12 genomes (MMAR_3492, Mvan_1411, SACE_2404)
- acrA1_1 (multi-functional enzyme with acyl-CoA-reductase activity AcrA1_1): 3 of 12 genomes (MMAR_5272, Mvan_4728, MUL_4346)
- Rv2003c (hypothetical protein): 2 of 12 genomes (Rv2003c, Mb2026c)
- Rv1732c (hypothetical protein): 2 of 12 genomes (Rv1732c, Mb1761c)
- Rv2025c (hypotetical protein): 2 of 12 genomes (Rv2025c, Mb2050c)
- Rv2626c (putative signal-transduction protein with CBS domains): 2 of 12 genomes (Rv2626c, Mb2659c)
- narK2 (nitrate/nitrite transporter protein): 2 of 12 genomes (Rv1737c, Mb1766c)
- narX (Probable nitrate reductase NarX): 2 of 12 genomes (Rv1736c, Mb1765c)
- MSMEG_5242 (acyltransferase, ws/dgat/mgat subfamily protein): 2 of 12 genomes (Mmcs_3541, MSMEG_5242)
- Mmcs_1099 (magnesium and cobalt efflux protein CorC): 2 of 12 genomes (Mmcs_1099, Mvan_1422)
- merR2 (HAD-superfamily hydrolase subfamily IIB): 2 of 12 genomes (Mmcs_1100, Mvan_1423)
- MSMEG_3935 (hypothetical protein): 2 of 12 genomes (Mmcs_1095, MMAR_0944)
- Mmcs_1073 (alcohol dehydrogenase GroES-like protein): 2 of 12 genomes (Mmcs_1073, Mvan_1380)
- MAV_2507 (universal stress protein): 2 of 12 genomes (MMAR_3477, MAV_2507)
- fadD11_1 (long-chain-fatty-acid-CoA ligase, FadD11_1): 2 of 12 genomes (MMAR_2071, MUL_3274)
- gltD (NADH-dependent glutamate synthase (small subunit) GltD): 2 of 12 genomes (MMAR_3407, Mvan_4108)
- MSMEG_3940 (universal stress protein family protein): 2 of 12 genomes (MSMEG_3940, MAB_2489)
- phdA (pyruvate dehydrogenase E1 component (alpha subunit)): 2 of 12 genomes (Mvan_1408, SACE_2407)
- phdB (pyruvate dehydrogenase E1 component (beta subunit)): 2 of 12 genomes (Mvan_1409, SACE_2406)
- Mmcs_1106 (GCN5-related N-acetyltransferase): 1 of 12 genomes (RHA1_ro00054)
- RHA1_ro00042 (universal stress protein): 1 of 12 genomes (RHA1_ro00042)
- ctpH_1 (metal cation transporting ATPase, P-type ATPase superfamily): 1 of 12 genomes (MMAR_1228)
- MSMEG_3931 (4Fe-4S ferredoxin, iron-sulfur binding protein): 1 of 12 genomes (MSMEG_3931)
- MSMEG_3926 (cation transportind ATPase): 1 of 12 genomes (MSMEG_3926)
- Mvan_0168 (nitroreductase): 1 of 12 genomes (nfa28960)
- cydB (cytochrome bd ubiquinol oxidase subunit II): 1 of 12 genomes (SACE_0143)
- cydCD (transport ATP-binding protein CydD): 1 of 12 genomes (SACE_0144)

Biological process: Dormancy
Effector: Oxygen; Carbon monoxide; Nitric oxide
Regulator family: LuxR
